Text mining of the figure suggests these Homo sapiens genes: SRC, ANGPT1, VCAM1, ICAM1, RHOA, CDH5

Caption: Subtype-specific molecular mechanisms underlying HAE. This figure summarizes subtype-specific molecular mechanisms of HAE that converge on vascular leakage. BK-centered subtypes, including HAE–C1-INH, HAE–FXII, HAE–PLG, and HAE–KNG1, involve dysregulation of the generation phase of the kallikrein–kinin system, increasing bradykinin availability and B2R signaling to enhance vascular permeability. HAE–KNG1 affects this generation phase by altered bradykinin release and processing from kininogen. In contrast, HAE–CPN is associated with reduced bradykinin inactivation, prolonging bradykinin activity. Beyond the kinin pathway, HAE–ANGPT1 is characterized by impaired ANGPT1–Tie2 signaling that weakens vascular stabilization, whereas HAE–MYOF and HAE–DAB2IP are associated with enhanced VEGF–VEGFR2 signaling that promotes permeability. HAE–HS3ST6 involves heparan sulfate–related glycosaminoglycan modification and kininogen–surface interactions. C1-INH, C1 inhibitor; HMWK, high molecular weight kininogen; FXII, coagulation factor XII; PK, prekallikrein; PKa, activated plasma kallikrein; tPA, tissue-type plasminogen activator; HSP90, heat shock protein 90; MASP, mannose-binding lectin–associated serine protease; BK, bradykinin; des-Arg-BK, des-arginine bradykinin; CPN, carboxypeptidase N; CPE, carboxypeptidase E; ACE, angiotensin-converting enzyme; uPAR, urokinase plasminogen activator receptor; CK1, cytokeratin 1; gC1qR, receptor for the globular heads of C1q; B2R, bradykinin receptor type 2; B1R, bradykinin receptor type 1; VEGF, vascular endothelial growth factor; VEGFR, vascular endothelial growth factor receptor; ANGPT1, angiopoietin 1; PLC, phospholipase C; DAG, diacylglycerol; PLA2, phospholipase A2; eNOS, endothelial nitric oxide synthase; NO, nitric oxide; PKC, protein kinase C; PGI2, prostacyclin; Akt/AKT, protein kinase B; PI3K, phosphoinositide 3-kinase; JAMs, junctional adhesion molecules; VE-cadherin, vascular endothelial cadherin; ZO-1, zonula occludens-1; HAE–C1-INH, HAE due to C1-INH deficiency; HAE–FXII, HAE due to factor XII mutation; HAE–PLG, HAE due to plasminogen mutation; HAE–KNG1, HAE due to kininogen 1 mutation; HAE–CPN, HAE due to carboxypeptidase N deficiency; HAE–ANGPT1, HAE due to angiopoietin-1 mutation; HAE–MYOF, HAE due to myoferlin mutation; HAE–DAB2IP, HAE due to disabled homolog 2 interacting protein mutation; HAE–HS3ST6, HAE due to heparan sulfate 3-O-sulfotransferase 6 mutation
Paper: Endothelial barrier disorder in hereditary angioedema: molecular mechanisms and therapeutic implications. Nan Zhou, et al. Front Immunol. 2026 Jun 01;17(NA). PMC13265283, F3
Pathway figure: Subtype-specific molecular mechanisms underlying HAE
